SynGO synapse annotation of Rpl29
Organism: Mus musculus
Type: Gene Ontology causal activity model
Rationale: 18/5/2018 Pim rule: NAS_CPLX_1 rationale: Ribosomes are present in the axonal compartment (Fig.1, RL22 used as marker protein using the RiboTag mouse line; electron and fluorescence microscopy) and protein translation is shown to occur in this compartment (PMID:27321671). RL29 is a generally accepted constituent of the ribosome. No functions of RL29 are known independent from the ribosomal complex. Inference to term "ribosome (GO:0005840)" part_of "presynapse (GO:0098793)" is trivial. C_ref CC: SynGO ID #1681 ("presynaptic ribosome") P_inf CC: SynGO ID #604 P_inf CC additional: - Bayes et al.(2012), PMID:23071613, TableS1, prep:psd - Distler et al.(2014), PMID:25211037, Table S1, prep:synapse Complex membership: RL29 protein is a fixed member of the 60S ribosomal subunit complex. - Shown in crystal structure (PMID:28138070, see Fig.1, name: eL29) - GO annotations to "structural constituent of ribosome (GO:0003735)" (ISO and IEA). Experimental description: Briefly adult mouse brains (2-16 months, 20 animals, 10 g wet weight) were homogenized ... p. 915

Annotated activities:
1. activity of Rpl29 [PMID 16452087]
   occurs in: ribosome (part of presynapse) [PMID 16452087]

Gene products: Rpl29